A KEGG ortholog group

Reactions catalysed
  Methane + Oxygen + NADH + H+ <=> Methanol + NAD+ + H2O (R01142)

Pathways
  Methane metabolism (map00680)
  Metabolic pathways (map01100)
  Microbial metabolism in diverse environments (map01120)
  Carbon metabolism (map01200)
  Degradation of aromatic compounds (map01220)

Modules
  Methane oxidation, methanotroph, methane => formaldehyde (M00174)

Functional classification
  Enzymes > 1. Oxidoreductases > 1.14  Acting on paired donors, with incorporation or reduction of molecular oxygen > 1.14.13  With NADH or NADPH as one donor, and incorporation of one atom of oxygen into the other donor > 1.14.13.25  methane monooxygenase (soluble)

Name of this ortholog: methane monooxygenase component C
KEGG ortholog K16161
Symbol: mmoC
EC: 1.14.13.25

Cross-references
  COG: COG0543 COG0633
  GO: 0015049

References
  Stainthorpe AC et al. The methane monooxygenase gene cluster of Methylococcus capsulatus (Bath). Gene 91:27-34 (1990) PMID:2205538
  Murrell JC et al. Molecular biology and regulation of methane monooxygenase. Arch Microbiol 173:325-32 (2000) doi:10.1007/s002030000158
